# DPYSL2 (dihydropyrimidinase like 2)

Organism: Homo sapiens
Source: PhosphoSitePlus regulatory sites

Modified sites with a known effect (12):
- S27 phosphorylation: FKNLGSGsPKPRQKF | function: protein degradation; protein stabilization; molecular association, regulation | process: cell growth, induced | protein binding: PIN1 (induced) | note: axon growth in vitro | PMID 26489457
- K374 sumoylation: DKAVVTGkMDENQFV | domain Amidohydro_1 | function: receptor internalization, induced; intracellular localization | note: Numb, Nedd4-2 and Eps15 compex is necessary for non-SUMOylated  CRMP2-mediated internalization of sodium channels in vivo | PMID 33478555
- Y479 phosphorylation: KPFPDFVyKRIKARS | function: molecular association, regulation | process: cell motility, altered; cytoskeletal reorganization | note: regulates T cell polarization and migration; signi?cantly impair the microtubule bundling activity of CRMP2, impaired binding to microtubules | PMID 19276087; 29396402
- Y499 phosphorylation: RGVPRGLyDGPVCEV | function: molecular association, regulation | process: cytoskeletal reorganization | note: signi?cantly impair the microtubule bundling activity of CRMP2, impaired binding to microtubules | PMID 29396402
- T509 phosphorylation: PVCEVSVtPKTVTPA | function: molecular association, regulation; intracellular localization | process: apoptosis, induced | protein binding: DRP1 (disrupted); RHOT2 (disrupted); MFN2 (disrupted) | PMID 34831395; 37174687
- T514 phosphorylation: SVTPKTVtPASSAKT | function: molecular association, regulation; intracellular localization | process: carcinogenesis, inhibited; apoptosis, induced; cell motility, inhibited; cytoskeletal reorganization | protein binding: DRP1 (disrupted); RHOT2 (disrupted); RECK (disrupted); Tau iso8 (induced); MFN2 (disrupted) | PMID 28500272; 32019603; 32778769; 34831395; 34975828; 37174687
- S522 phosphorylation: PASSAKTsPAKQQAP | function: molecular association, regulation; intracellular localization; phosphorylation | process: carcinogenesis, inhibited; apoptosis, induced; cell differentiation, induced; cell motility, altered; cytoskeletal reorganization | protein binding: DRP1 (disrupted); RHOT2 (disrupted); RECK (disrupted); TUBB3 (induced); MFN2 (disrupted) | PMID 16611631; 32019603; 32778769; 33401710; 34831395; 37174687
- T555 phosphorylation: DNIPRRTtQRIVAPP | function: molecular association, regulation; intracellular localization; protein conformation; phosphorylation | process: cytoskeletal reorganization | protein binding: TUBA1A (disrupted); KLC1 (disrupted) | PMID 21421798; 22443207; 29926835; 32019603
- T614 phosphorylation: PVCEVSVtPKTVTPA | process: carcinogenesis, altered; cell motility, altered | PMID 24036111
- T619 phosphorylation: SVTPKTVtPASSAKT | process: carcinogenesis, altered; cell motility, altered | PMID 24036111
- S623 phosphorylation: KTVTPASsAKTSPAK | process: carcinogenesis, altered; cell motility, altered | PMID 24036111
- S627 phosphorylation: PASSAKTsPAKQQAP | function: protein stabilization; molecular association, regulation | process: carcinogenesis, altered; cell growth, induced; cell motility, altered | protein binding: PIN1 (induced) | note: axon growth in vitro | PMID 24036111; 26489457

Protein type: Microtubule-binding; Motility/polarity/chemotaxis
UniProt: Q16555
